Organism: Homo sapiens

Subunits:
Mortality factor 4-like protein 1 (MORF4L1, UniProt Q9UBU8). Component of the NuA4 histone acetyltransferase (HAT) complex which is involved in transcriptional activation of select genes principally by acetylation of nucleosomal histones H4 and H2A. This modification may both alter nucleosome - DNA interactions and promote interaction of the modified histones with other proteins which positively regulate transcription. This complex may be required for the activation of transcriptional programs associated with oncogene and proto-oncogene mediated growth induction, tumor suppressor mediated growth arrest and replicative senescence, apoptosis, and DNA repair. The NuA4 complex ATPase and helicase activities seem to be, at least in part, contributed by the association of RUVBL1 and RUVBL2 with EP400. NuA4 may also play a direct role in DNA repair when directly recruited to sites of DNA damage. Also component of the mSin3A complex which acts to repress transcription by deacetylation of nucleosomal histones. Required for homologous recombination repair (HRR) and resistance to mitomycin C (MMC). Involved in the localization of PALB2, BRCA2 and RAD51, but not BRCA1, to DNA-damage foci.
Histone acetyltransferase KAT8 (KAT8, UniProt Q9H7Z6), EC 2.3.1.48. Histone acetyltransferase which may be involved in transcriptional activation. May influence the function of ATM. As part of the MSL complex it is involved in acetylation of nucleosomal histone H4 producing specifically H4K16ac. As part of the NSL complex it may be involved in acetylation of nucleosomal histone H4 on several lysine residues. That activity is less specific than the one of the MSL complex.

Enzyme or complex: MAF2 complex